Reaction: UDP (MNXM1102128) + 16-alpha-hydroxygypsogenate-28-beta-D-glucoside (MNXM728303) = UDP-alpha-D-glucose (MNXM1364019) + 16alpha-hydroxygypsogenate (MNXM726012)
Mass and charge balanced.
Compounds:
- UDP (MNXM1102128; chebi:58223), C9H11N2O12P2, charge -3, SMILES O=C1C=CN([C@@H]2O[C@H](COP(=O)([O-])OP(=O)([O-])[O-])[C@@H](O)[C@H]2O)C(=O)N1
- 16-alpha-hydroxygypsogenate-28-beta-D-glucoside (MNXM728303; metacycM:CPD-9477), C36H55O11, charge -1, SMILES CC1(C)CC[C@]2(C(=O)OC3OC(CO)[C@@H](O)[C@H](O)[C@@H]3O)C(O)C[C@]3(C)C(=CCC4[C@@]5(C)CC[C@H](O)[C@@](C)(C(=O)[O-])C5CC[C@]43C)C2C1
- UDP-alpha-D-glucose (MNXM1364019; chebi:58885), C15H22N2O17P2, charge -2, SMILES O=C1C=CN([C@@H]2O[C@H](COP(=O)([O-])OP(=O)([O-])O[C@H]3O[C@H](CO)[C@@H](O)[C@H](O)[C@H]3O)[C@@H](O)[C@H]2O)C(=O)N1
- 16alpha-hydroxygypsogenate (MNXM726012; chebi:167134), C30H44O6, charge -2, SMILES CC1(C)CC[C@]2(C(=O)[O-])[C@H](O)C[C@]3(C)C(=CC[C@@H]4[C@@]5(C)CC[C@H](O)[C@@](C)(C(=O)[O-])[C@@H]5CC[C@]43C)[C@@H]2C1

The same reaction in each source database:
- MetaCyc: UDP-alpha-D-glucose + 16-alpha-hydroxygypsogenate => 16-alpha-hydroxygypsogenate-28-beta-D-glucoside + UDP
- ModelSEED: H+ + 16-alpha-hydroxygypsogenate + UDP-GLUCOSE = UDP + 16-alpha--hydroxygypsogenic acid-28-beta-D-glucoside
- ModelSEED: UDP-glucose + H+ + 16-alpha-hydroxygypsogenate = UDP + 16-alpha--hydroxygypsogenic acid-28-beta-D-glucoside

Names: RXN-9014.c; RXN-9014.c.metaexp.CPD-12575
EC numbers: 2.4.1; 2.4.1.-
Source identifiers: MetaCyc RXN-9014, ModelSEED rxn25306, ModelSEED rxn37394
MetaNetX MNXR144103
